The conoid complex in apicomplexan zoite forms

Organism: Plasmodium falciparum 3D7
Source: Malaria Parasite Metabolic Pathways (MPMP)

Proteins in the map:
- APR1: PF3D7_1141300 (apical polar ring protein apr1, putative)
- APR2: PF3D7_1471600 (apical polar ring protein apr2, putative)

Category: Morphology and Pathology > Morphology of sub-cellular organelles
